Organism: Homo sapiens
Source: DisGeNet, disease

Members (7):
- AMELX, GPR68, KLK4, MMP20, ODAPH, SLC24A4, WDR72

Category: Amelogenesis Imperfecta hypomaturation type